A compound

Properties:
  Formula: C7H11N3
  Exact mass: 137.0953
  Mol weight: 137.18

Reactions:
  2,4-Diamino-6-nitrotoluene <=> this compound (R08027)
  2,6-Diamino-4-nitrotoluene <=> this compound (R08030)
  2,4-Diamino-6-hydroxylaminotoluene <=> this compound (R08035, EC 1.8.1.22)
  this compound <=> 2,4,6-Trihydroxytoluene (R08040)

Pathways:
  Nitrotoluene degradation (map00633)
  Microbial metabolism in diverse environments (map01120)

This compound is 2,4,6-Triaminotoluene.
KEGG compound C16400

Cross-references:
  CAS: 88-02-8
  PubChem: 47205698
  NIKKAJI: J192.651I
